# JAK2-PAFR-TYK2 complex

Organism: Homo sapiens
Source: CORUM
Cell line: COS-7 cells, Mono Mac 1 cells
Purification: anti tag coimmunoprecipitation
Reference: PMID 14500680

Subunits (3):
- JAK2 (Janus kinase 2): Tyrosine-protein kinase JAK2
- PTAFR (platelet activating factor receptor): Platelet-activating factor receptor
- TYK2 (tyrosine kinase 2): Non-receptor tyrosine-protein kinase TYK2

Functions: cell surface receptor signaling pathway via JAK-STAT
